Toll-like receptor 6 (gene TLR6, UniProt Q9Y2C9, HMDBP12384)

Organism: Homo sapiens
Specific function: Participates in the innate immune response to Gram-positive bacteria and fungi. Specifically recognizes diacylated and, to a lesser extent, triacylated lipopeptides (PubMed:20037584). In response to diacylated lipopeptides, forms the activation cluster TLR2:TLR6:CD14:CD36, this cluster triggers signaling from the cell surface and subsequently is targeted to the Golgi in a lipid-raft dependent pathway (PubMed:16880211). Acts via MYD88 and TRAF6, leading to NF-kappa-B activation, cytokine secretion and the inflammatory response. Recognizes mycoplasmal macrophage-activating lipopeptide-2kD (MALP-2), soluble tuberculosis factor (STF), phenol-soluble modulin (PSM) and B.burgdorferi outer surface protein A lipoprotein (OspA-L) cooperatively with TLR2 (PubMed:11441107). In complex with TLR4, promotes sterile inflammation in monocytes/macrophages in response to oxidized low-density lipoprotein (oxLDL) or amyloid-beta 42. In this context, the initial signal is provided by oxLDL- or amyloid-beta 42-binding to CD36. This event induces the formation of a heterodimer of TLR4 and TLR6, which is rapidly internalized and triggers inflammatory response, leading to the NF-kappa-B-dependent production of CXCL1, CXCL2 and CCL9 cytokines, via MYD88 signaling pathway, and CCL5 cytokine, via TICAM1 signaling pathway, as well as IL1B secretion (PubMed:11441107, PubMed:20037584).
Domains: LRRCT; (PF01463), TIR (PF01582), LRR_8 (PF13855)

Pathways:
Chagas disease (map05142); Lipid and atherosclerosis (map05417); Phagosome (map04145); Salmonella infection (map05132); Toll-like receptor signaling pathway (map04620); Tuberculosis (map05152)

Gene Ontology:
Biological process: cellular response to bacterial lipopeptide; cellular response to amyloid-beta; cell activation; toll-like receptor signaling pathway; cellular response to diacyl bacterial lipopeptide; TRIF-dependent toll-like receptor signaling pathway; MyD88-dependent toll-like receptor signaling pathway; positive regulation of JUN kinase activity; positive regulation of interleukin-6 production; toll-like receptor TLR6:TLR2 signaling pathway; toll-like receptor 6 signaling pathway; positive regulation of reactive oxygen species biosynthetic process; positive regulation of oxidative stress-induced neuron death; positive regulation of NLRP3 inflammasome complex assembly; positive regulation of macrophage activation; defense response to bacterium; positive regulation of interleukin-1 beta production; positive regulation of cytokine production involved in inflammatory response; negative regulation of toll-like receptor 2 signaling pathway; negative regulation of interleukin-8 production; microglial cell activation; detection of diacyl bacterial lipopeptide; cellular response to oxidised low-density lipoprotein particle stimulus; signal transduction; nitric oxide metabolic process; innate immune response; positive regulation of gene expression; positive regulation of I-kappaB kinase/NF-kappaB cascade; positive regulation of nitric oxide biosynthetic process; immune response; positive regulation of NF-kappaB transcription factor activity; activation of NF-kappaB-inducing kinase activity; inflammatory response
Cellular component: integral to plasma membrane; Toll-like receptor 2-Toll-like receptor 6 protein complex; membrane raft; Golgi apparatus; phagocytic vesicle membrane; plasma membrane; receptor complex
Molecular function: identical protein binding; NAD+ nucleotidase, cyclic ADP-ribose generating; beta-amyloid binding; transmembrane signaling receptor activity; NAD(P)+ nucleosidase activity; signaling receptor activity; lipopeptide binding; Toll-like receptor 2 binding; receptor binding; protein heterodimerization activity

References:
PMID 15815621, PMID 15489334, PMID 18810425, PMID 10231569, PMID 11441107, PMID 16880211, PMID 20037584, PMID 25088687, PMID 21618349